Organism: Homo sapiens
Source: HGNC, mainclass

Members (37):
- AGT, SERPINA1, SERPINA10, SERPINA11, SERPINA12, SERPINA13P, SERPINA2, SERPINA3, SERPINA4, SERPINA5, SERPINA6, SERPINA7, SERPINA9, SERPINB1, SERPINB10, SERPINB11, SERPINB12, SERPINB13, SERPINB2, SERPINB3, SERPINB4, SERPINB5, SERPINB6, SERPINB7, SERPINB8, SERPINB9, SERPINC1, SERPIND1, SERPINE1, SERPINE2, SERPINE3, SERPINF1, SERPINF2, SERPING1, SERPINH1, SERPINI1, SERPINI2

Category: Serpin peptidase inhibitors